Organism: Bacillus subtilis (strain 168)

Member: Bifunctional protein GlmU, gene glmU (BSU00500), UniProt P14192, EC 2.7.7.23, 2.3.1.157
  alpha-D-glucosamine 1-phosphate + acetyl-CoA = N-acetyl-alpha-D-glucosamine 1-phosphate + CoA + H(+) [RHEA:13725]
  N-acetyl-alpha-D-glucosamine 1-phosphate + UTP + H(+) = UDP-N-acetyl-alpha-D-glucosamine + diphosphate [RHEA:13509]
  Cofactors: Mg(2+)
  Location: Cytoplasm
  Evidence for the pathway: by sequence model

Pathway: LPS lipid A biosynthesis (bacterial outer membrane biogenesis) in Bacillus subtilis (strain 168).
